NFIL3 (nuclear factor, interleukin 3 regulated)
Homo sapiens, CollecTRI2

Regulator class: DNA-binding transcription factor
Content: signed links from curated resources and from text mining of abstracts (ExTRI2); counts in brackets are statements of an increase or a decrease

Activated targets (18):
- ID2 (inhibitor of DNA binding 2): ExTRI2 (2 up, 0 down); PMID 24663216, 35732734, 25801035, 27705792, 24062447
- ZBTB16 (zinc finger and BTB domain containing 16): ExTRI2; PMID 25801035
- HAVCR2 (hepatitis A virus cellular receptor 2): ExTRI2 (6 up, 0 down); PMID 26153760, 25614966, 38056892
- CYP11B2 (cytochrome P450 family 11 subfamily B member 2): ExTRI2; PMID 17327493
- BCL2L11 (BCL2 like 11): ExTRI2 (6 up, 0 down); PMID 21975218, 24658772, 25101525
- PLN (phospholamban): ExTRI2; PMID 29331388
- PRNP (prion protein (Kanno blood group)): ExTRI2 (2 up, 0 down); PMID 31477838, 19129193
- MTOR (mechanistic target of rapamycin kinase): ExTRI2; PMID 34660620
- IL4 (interleukin 4): ExTRI2; PMID 21499227
- RCAN1 (regulator of calcineurin 1): ExTRI2; PMID 26102033
- PPARG (peroxisome proliferator activated receptor gamma): ExTRI2; PMID 20093779
- IL3 (interleukin 3): ExTRI2, SIGNOR (6 up, 0 down); PMID 7565758, 9258679, 8228815, 2263617
- EOMES (eomesodermin): ExTRI2 (3 up, 0 down); PMID 24663216, 24532575
- TCF7 (transcription factor 7): ExTRI2; PMID 27705792
- DDIT4 (DNA damage inducible transcript 4): ExTRI2 (2 up, 0 down); PMID 34660620
- IL10 (interleukin 10): ExTRI2, CytReg (11 up, 0 down); PMID 28100679, 21460847, 25614966, 26153760, 37731616, 25436972, 33504590
- ITGAM (integrin subunit alpha M): ExTRI2 (3 up, 0 down); PMID 37933872
- CES2 (carboxylesterase 2): ExTRI2 (4 up, 1 down); PMID 29653076, 25101525

Repressed targets (64):
- ABCB1 (ATP binding cassette subfamily B member 1): ExTRI2, GEREDB, NTNU Curated (0 up, 2 down); PMID 18773899, 31472126
- ABCB4 (ATP binding cassette subfamily B member 4): ExTRI2 (0 up, 2 down); PMID 18242748
- ANGPTL4 (angiopoietin like 4): ExTRI2 (0 up, 2 down); PMID 34242820
- AREG (amphiregulin): ExTRI2, TRRUST, NTNU Curated (0 up, 3 down); PMID 1620116, 21212137
- ARG1 (arginase 1): ExTRI2; PMID 25993115
- ARNT (aryl hydrocarbon receptor nuclear translocator): ExTRI2 (0 up, 2 down); PMID 23567972
- BACE1 (beta-secretase 1): ExTRI2; PMID 27796320
- BCL2L1 (BCL2 like 1): GEREDB; PMID 10082541
- BMP4 (bone morphogenetic protein 4): ExTRI2 (0 up, 4 down); PMID 24794868, 28752422
- CD40LG (CD40 ligand): ExTRI2, NTNU Curated (0 up, 2 down); PMID 23340290
- CIDEC (cell death inducing DFFA like effector c): ExTRI2 (2 up, 1 down); PMID 36508222
- CREB3L3 (cAMP responsive element binding protein 3 like 3): ExTRI2; PMID 27507854
- CTLA4 (cytotoxic T-lymphocyte associated protein 4): ExTRI2; PMID 31311918
- CYP2A13 (cytochrome P450 family 2 subfamily A member 13): ExTRI2; PMID 37797722
- CYP3A4 (cytochrome P450 family 3 subfamily A member 4): ExTRI2, SIGNOR, GEREDB (2 up, 10 down); PMID 18004209, 30796914, 34311664
- CYP7A1 (cytochrome P450 family 7 subfamily A member 1): ExTRI2, NTNU Curated (0 up, 2 down); PMID 17660447, 24421394, 18565334
- EREG (epiregulin): ExTRI2, TRRUST, NTNU Curated (0 up, 2 down); PMID 1620116, 21212137
- FAS (Fas cell surface death receptor): ExTRI2; PMID 23630076
- FGF21 (fibroblast growth factor 21): ExTRI2, GEREDB, NTNU Curated (0 up, 14 down); PMID 20851878, 23283977, 34517093
- FMO5 (flavin containing dimethylaniline monoxygenase 5): ExTRI2 (0 up, 3 down); PMID 31515204
- FOXP3 (forkhead box P3): ExTRI2 (0 up, 3 down); PMID 31311918
- GADD45A (growth arrest and DNA damage inducible alpha): ExTRI2; PMID 23630076
- GADD45B (growth arrest and DNA damage inducible beta): ExTRI2, NTNU Curated (0 up, 2 down); PMID 23630076
- GAP43 (growth associated protein 43): ExTRI2; PMID 25993115
- HAMP (hepcidin antimicrobial peptide): ExTRI2 (2 up, 1 down); PMID 30250199
- HPGD (15-hydroxyprostaglandin dehydrogenase): ExTRI2, TRRUST; PMID 1620116, 21212137
- ICOS (inducible T cell costimulator): ExTRI2; PMID 31311918
- IFNG (interferon gamma): ExTRI2, TRRUST; PMID 7565758, 29915022, 28262747
- IGF2 (insulin like growth factor 2): ExTRI2 (0 up, 2 down); PMID 29331388
- IGF2R (insulin like growth factor 2 receptor): ExTRI2 (0 up, 4 down); PMID 25536374
- IL12B (interleukin 12B): ExTRI2, CytReg (0 up, 8 down); PMID 21383239, 24442434, 21566115
- IL13 (interleukin 13): ExTRI2, IntAct, CytReg, NTNU Curated (1 up, 8 down); PMID 21460847, 21499227, 30063898
- IL1B (interleukin 1 beta): ExTRI2, HTRI, TRRUST, CytReg, DoRothEA_A (2 up, 3 down); PMID 8547328, 30552177
- IL2RA (interleukin 2 receptor subunit alpha): ExTRI2; PMID 31311918
- IL5 (interleukin 5): ExTRI2 (0 up, 2 down); PMID 21499227
- LHCGR (luteinizing hormone/choriogonadotropin receptor): ExTRI2; PMID 36620217
- MEST (mesoderm specific transcript): ExTRI2 (2 up, 1 down); PMID 38049061
- NAMPT (nicotinamide phosphoribosyltransferase): ExTRI2; PMID 35036997
- NFKBIA (NFKB inhibitor alpha): ExTRI2 (0 up, 3 down); PMID 35180863
- NOS2 (nitric oxide synthase 2): ExTRI2; PMID 9125190
- NR1D1 (nuclear receptor subfamily 1 group D member 1): ExTRI2; PMID 29653076, 24202171
- PER1 (period circadian regulator 1): SIGNOR (0 up, 3 down); PMID 11316793
- PER2 (period circadian regulator 2): ExTRI2 (4 up, 6 down); PMID 17182630, 34905700, 26257703, 23496259, 17274955
- PGR (progesterone receptor): ExTRI2, TRRUST, NTNU Curated (0 up, 2 down); PMID 1620116, 21212137
- PHEX (phosphate regulating endopeptidase X-linked): ExTRI2, NTNU Curated (1 up, 6 down); PMID 21826652
- PLA2G4A (phospholipase A2 group IVA): ExTRI2; PMID 9125190
- PRL (prolactin): ExTRI2; PMID 31244920
- PTGS2 (prostaglandin-endoperoxide synthase 2): ExTRI2, TRRUST, GEREDB, NTNU Curated (1 up, 10 down); PMID 1620116, 12743120, 21212137, 24994935, 9125190, 28416324
- RASSF8 (Ras association domain family member 8): ExTRI2; PMID 29467226
- RIPK1 (receptor interacting serine/threonine kinase 1): ExTRI2; PMID 32989316
- RORA (RAR related orphan receptor A): ExTRI2; PMID 31345729
- RUNX2 (RUNX family transcription factor 2): ExTRI2 (2 up, 2 down); PMID 18829486
- SLC17A1 (solute carrier family 17 member 1): ExTRI2; PMID 35246462
- SLC22A7 (solute carrier family 22 member 7): ExTRI2; PMID 35246462
- SLC2A9 (solute carrier family 2 member 9): ExTRI2 (0 up, 4 down); PMID 35246462
- SLC6A1 (solute carrier family 6 member 1): ExTRI2; PMID 33619249
- SLC6A11 (solute carrier family 6 member 11): ExTRI2; PMID 33619249
- SOSTDC1 (sclerostin domain containing 1): ExTRI2, SIGNOR (0 up, 9 down); PMID 25338303, 30250199
- SP7 (Sp7 transcription factor): ExTRI2 (2 up, 3 down); PMID 18829486
- SREBF1 (sterol regulatory element binding transcription factor 1): ExTRI2, NTNU Curated (1 up, 3 down); PMID 23422505
- TNFRSF18 (TNF receptor superfamily member 18): ExTRI2; PMID 31311918
- TNFSF10 (TNF superfamily member 10): ExTRI2, TRRUST, CytReg, NTNU Curated (1 up, 5 down); PMID 23630076
- VWF (von Willebrand factor): ExTRI2, TRRUST (1 up, 2 down); PMID 15498853
- ZEB2 (zinc finger E-box binding homeobox 2): ExTRI2 (1 up, 1 down); PMID 35732734, 37432392

Targets with no sign in the literature, given a negative sign by the database's default rules (10):
- INS (insulin): ExTRI2; PMID 28389215
- BCL6 (BCL6 transcription repressor): ExTRI2; PMID 32191636
- APP (amyloid beta precursor protein): TRRUST; PMID 22947103
- TOX (thymocyte selection associated high mobility group box): ExTRI2; PMID 25310240
- IRF8 (interferon regulatory factor 8): ExTRI2; PMID 31406377
- ANKRD2 (ankyrin repeat domain 2): ExTRI2; PMID 22016770
- FOXO1 (forkhead box O1): ExTRI2; PMID 26539561
- CLOCK (clock circadian regulator): ExTRI2; PMID 35018792
- CEBPB (CCAAT enhancer binding protein beta): ExTRI2; PMID 26539561
- BATF3 (basic leucine zipper ATF-like transcription factor 3): ExTRI2; PMID 35732734, 21474667
